Dlg2-Gucy1a2 complex
Organism: Rattus norvegicus
Source: CORUM 5.0

Subunits:
Dlg2
Gucy1a2